Curated chemical-gene interactions, Comparative Toxicogenomics Database
Organism: Mus musculus

The compound results in increased expression of mRNA:
- Cdh5 (PMID 39799565)

The compound results in increased expression of protein:
- Cdh5 (PMID 39799565)

The compound results in decreased expression of protein:
- Notch1 (PMID 39799565)

Interactions in context:
- the compound promotes the reaction [rhodioloside results in increased expression of ENO2 mRNA] (PMID 24929042)
- the compound promotes the reaction [lipopolysaccharide, Escherichia coli O111 B4 results in increased secretion of FLT1 protein] (PMID 21843347)
- the compound inhibits the reaction [Oxygen deficiency results in increased expression of HES1 protein] (PMID 24223152)
- the compound inhibits the reaction [lipopolysaccharide, Escherichia coli O111 B4 results in increased secretion of HMGB1 protein] (PMID 21843347)
- the compound inhibits the reaction [lipopolysaccharide, Escherichia coli O111 B4 results in increased secretion of IL1B protein] (PMID 21843347)
- the compound inhibits the reaction [Oxygen deficiency results in increased expression of IL1B protein] (PMID 24223152)
- the compound inhibits the reaction [lipopolysaccharide, Escherichia coli O111 B4 results in increased secretion of IL6 protein] (PMID 21843347)
- the compound promotes the reaction [rhodioloside results in increased expression of MAP2 mRNA] (PMID 24929042)
- the compound inhibits the reaction [Oxygen deficiency results in increased expression of MYD88 protein] (PMID 24223152)
- the compound inhibits the reaction [Oxygen deficiency results in increased expression of NOS2 protein] (PMID 24223152)
- the compound inhibits the reaction [Oxygen deficiency affects the localization of NOTCH1 protein modified form] (PMID 24223152)
- the compound inhibits the reaction [Tunicamycin results in increased cleavage of NOTCH1 protein] (PMID 22115781)
- the compound promotes the reaction [Oxygen deficiency results in increased expression of NOTCH1 protein] (PMID 24223152)
- the compound inhibits the reaction [Oxygen deficiency affects the localization of RELA protein modified form] (PMID 24223152)
- the compound inhibits the reaction [Oxygen deficiency results in increased expression of RELA protein] (PMID 24223152)
- the compound inhibits the reaction [Oxygen deficiency results in increased expression of TNF protein] (PMID 24223152)
- the compound inhibits the reaction [Oxygen deficiency results in increased expression of TRAF6 protein] (PMID 24223152)
- the compound promotes the reaction [rhodioloside results in increased expression of TUBB3 mRNA] (PMID 24929042)
- the compound inhibits the reaction [lipopolysaccharide, Escherichia coli O111 B4 results in increased secretion of VEGFA protein] (PMID 21843347)

Effects on cell and tissue processes:
- the compound inhibits the reaction [MTOR protein results in increased cell population proliferation], in Fibroblasts (PMID 20038814)
- the compound promotes the reaction [rhodioloside results in increased neuron differentiation], in Mesoderm, Stem Cells (PMID 24929042)

Compound: N-(N-(3,5-difluorophenacetyl)alanyl)phenylglycine tert-butyl ester (MeSH C419410)
